EC 3.1.4.4: phospholipase D (BRENDA) (part 18 of 23)

Variants (continued):
- A426F (less than 1% of wild-type activity with substrate phosphatidyl-p-nitrophenol); Brassica oleracea [Stumpe 2007]
- A426F/L438H (mutation in residues located in the c-terminal flexible loop. Increase in activities and increase in thermotolerance and tolerance against organic solvents); Streptomyces septatus [Uesugi 2007]
- C123A (enzymatically inactive, secondary structure and thermostability similar to wild type); Streptomyces chromofuscus [Yang 2003]
- C123S (enzymatically inactive, secondary structure and thermostability similar to wild type); Streptomyces chromofuscus [Yang 2003]
- C170S (activity comparable to wild-type); Rattus norvegicus [Wang 2006]
- C222S (activity comparable to wild-type); Rattus norvegicus [Wang 2006]
- C224S (considerable reduction in activity); Rattus norvegicus [Wang 2006]
- C237S (activity comparable to wild-type); Rattus norvegicus [Wang 2006]
- C255S (activity comparable to wild-type); Rattus norvegicus [Wang 2006]
- C288S (activity comparable to wild-type); Rattus norvegicus [Wang 2006]
- C310S (significant increase in total and transphosphatidylation activity); Brassica oleracea [Lerchner 2006]
- C625S (significant increase in total and transphosphatidylation activity); Brassica oleracea [Lerchner 2006]
- D147N (complete loss of activity); Rattus norvegicus [Wang 2006]
- D16A (caspase 3 cleavage motif mutant of isozyme PLD2); Homo sapiens [Wright 2008]
- D16A (site-directed mutagenesis of isozyme PLD2D16A, the mutant shows altered cleavage by caspase 3 compared to the wild-type enzyme); Homo sapiens [Wright 2008]
- D189N (less than 0.1% of wild-type activity); Rattus norvegicus [Wang 2006]
- D284N (complete loss of activity); Rattus norvegicus [Wang 2006]
- D28A (caspase 3 cleavage motif mutant of isozyme PLD2); Homo sapiens [Wright 2008]
- D28A (site-directed mutagenesis of isozyme PLD2D28A, the mutant does not show altered cleavage by caspase 3 compared to the wild-type enzyme); Homo sapiens [Wright 2008]
- D389N (single nucleotide polymorphism, activity comparable to wild-type); Homo sapiens [Wang 2006]
- D40H/T291Y (site-directed mutagenesis of residues D40 and T291 located within dynamic surface loops, the mutant is able to synthesize phosphatidylinositol by transphosphatidylation); Streptomyces antibioticus [Damnjanovic 2014]
- D40H/W187D/Y191Y/R329G/Y385R (random mutagenesis of mutant W187D/Y191Y/Y385R, the resulting mutant shows increased thermostability compared to the wild-type enzyme and transphosphatidylation with myo-inositol and phosphocholine); Streptomyces antibioticus [Damnjanovic 2012]
- D40H/W187D/Y191Y/T291Y/R329G/Y385R (random mutagenesis of mutant W187D/Y191Y/Y385R, the resulting mutant shows increased thermostability compared to the wild-type enzyme and transphosphatidylation with myo-inositol and phosphocholine); Streptomyces antibioticus [Damnjanovic 2012]
- D40H/W187D/Y191Y/T291Y/Y385R (random mutagenesis of mutant W187D/Y191Y/Y385R, the resulting mutant shows increased thermostability compared to the wild-type enzyme and transphosphatidylation with myo-inositol and phosphocholine); Streptomyces antibioticus [Damnjanovic 2012]
- DELTA1-158 (PLD with a deleted regulatory C2 domain exhibits Ca2+-dependent activity, is much less active and requires a higher level of Ca2+ than the full-length enzyme PLDbeta); Arabidopsis thaliana [Pappan 2004]
- DELTAN138 (complete loss of activity); Rattus norvegicus [Wang 2006]
- DELTAN55 (activity comparable to wild-type); Rattus norvegicus [Wang 2006]
- DELTAN85 (complete loss of activity); Rattus norvegicus [Wang 2006]
- E134P/G195S (mutant displays increased actiity with N-hexanoyl-D-erythrosphingosylphosphorylcholine but still prefers ethanolamine substrates over choline substrates); Sicarius terrosus [Lajoie 2015]
- F250S (dramatic reduction of enzyme activity); Homo sapiens [Hodgkin 2000]
- G215S (site-directed mutagenesis of the GG/GS motifs resulting in a several fold enhancement in transphosphatidylation activity); Streptomyces cinnamoneus [Damnjanovic 2013]
- G216S (site-directed mutagenesis of the GG/GS motifs resulting in a several fold enhancement in transphosphatidylation activity); Streptomyces cinnamoneus [Damnjanovic 2013]
- G216S/S489G (site-directed mutagenesis of the GG/GS motifs resulting in a several fold enhancement in transphosphatidylation activity); Streptomyces cinnamoneus [Damnjanovic 2013]
- G901D (naturally occuring polymorphism, mutation results in catalytically inactive protein); Homo sapiens [Yamada 2006]
- H167N (inactive); Streptomyces sp. [Fedeli 2006]
- H167N (site-directed mutagenesis of a catalytic residue, the activity of the variant is completely lost even if the protein does not present any significant structural modification); Streptomyces sp. PMF [Morasso 2009]
- H168 (inactive mutant); Streptomyces antibioticus [Damnjanovic 2013]
- H168A (inactive); Streptomyces antibioticus [Masayama 2008]
- H171A (17% of wild type activity); Streptomyces chromofuscus [Yang 2003]
- H185N (less than 0.1% of wild-type activity); Rattus norvegicus [Wang 2006]
- H187A (dramatic decrease in activity); Streptomyces chromofuscus [Yang 2003]
- H187N (less than 0.1% of wild-type activity); Rattus norvegicus [Wang 2006]
- H190N (less than 0.1% of wild-type activity); Rattus norvegicus [Wang 2006]
- H200A (dramatic decrease in activity); Streptomyces chromofuscus [Yang 2003]
- H253N (complete loss of activity); Rattus norvegicus [Wang 2006]
- H266A (17% of wild type activity, activation by phosphatidic acid up to 12fold); Streptomyces chromofuscus [Yang 2003]
- H321N (complete loss of activity); Rattus norvegicus [Wang 2006]
- H331N (4% of wild-type activity); Rattus norvegicus [Wang 2006]
- H343N (activity comparable to wild-type); Rattus norvegicus [Wang 2006]
- H353N (activity comparable to wild-type); Rattus norvegicus [Wang 2006]
- H380R (single nucleotide polymorphism, complete loss of activity); Homo sapiens [Wang 2006]
- H380R (single nucleotide polymorphism, low catalytic activity); Rattus norvegicus [Wang 2006]
- H440N (inactive); Streptomyces sp. [Fedeli 2006]
- H440N (site-directed mutagenesis of a catalytic residue, the activity of the variant is completely lost even if the protein does not present any significant structural modification); Streptomyces sp. PMF [Morasso 2009]
- H443A (less than 1% of wild-type activity with substrate phosphatidyl-p-nitrophenol); Brassica oleracea [Stumpe 2007]
- K169S (inactive); Streptomyces sp. [Fedeli 2006]
- K169S (site-directed mutagenesis of a catalytic residue, the activity of the variant is completely lost even if the protein does not present any significant structural modification); Streptomyces sp. PMF [Morasso 2009]
- K228R (dramatic reduction of enzyme activity); Homo sapiens [Hodgkin 2000]
- K442S (inactive); Streptomyces sp. [Fedeli 2006]
- K442S (site-directed mutagenesis of a catalytic residue, the activity of the variant is completely lost even if the protein does not present any significant structural modification); Streptomyces sp. PMF [Morasso 2009]
- K758R (catalytically inactive PLD2 mutant); Mus musculus [Liu 2008]
- K758R (catalytically inactive mutant of PLD2); Mus musculus [Yoon 2009]
- K758R (catalytically inactive mutant of isozyme PLD2); Homo sapiens [Park 2009]
- K758R (catalytically inactive. Inhibition of enzyme activity by overexpression of the mutant blocks the constitutive isoform PLD2 activation and impairs the endocytosis of my-opioid receptors MOR1D); Homo sapiens [Koch 2006]
- K898R (catalytically inactive PLD1 mutant); Homo sapiens [Liu 2008]
- K898R (catalytically inactive mutant of PLD1); Mus musculus [Yoon 2009]
- K898R (catalytically inactive mutant of isozyme PLD1); Homo sapiens [Park 2009]
- L207F (single nucleotide polymorphism, complete loss of activity); Homo sapiens [Wang 2006]
- L207F (single nucleotide polymorphism, low catalytic activity); Rattus norvegicus [Wang 2006]
- L483H (less than 1% of wild-type activity with substrate phosphatidyl-p-nitrophenol); Brassica oleracea [Stumpe 2007]
- N232A (site-directed mutagenesis of isozyme PLDbeta1, leads to reduced actin and G-protein binding); Nicotiana tabacum [Pleskot 2010]
- N323A/T382A (site-directed mutagenesis of isozyme PLDbeta1, leads to reduced actin and G-protein binding); Nicotiana tabacum [Pleskot 2010]
- R128K (isoform PLD1, mutation in phox homology domain, reduction in activation of GTPase, unable to increase endocytosis of epidermal growth factor receptor); Homo sapiens [Lee 2006]
- R145K (isoform PLD1, mutation in phox homology domain, reduction in activation of GTPase, unable to increase endocytosis of epidermal growth factor receptor); Homo sapiens [Lee 2006]
- R165K (isoform PLD1, mutation in phox homology domain, reduction in activation of GTPase, unable to increase endocytosis of epidermal growth factor receptor); Homo sapiens [Lee 2006]
- R179A (mutation disrupts binding of the activator phosphatidylinositol 3,4,5-triphosphate); Mus musculus [Lee 2005]
- R179K (mutation disrupts binding of the activator phosphatidylinositol 3,4,5-triphosphate); Mus musculus [Lee 2005]
- R197K (isoform PLD1, mutation in phox homology domain, reduction in activation of GTPase, unable to increase endocytosis of epidermal growth factor receptor); Homo sapiens [Lee 2006]
- R399P (complete loss of activity); Arabidopsis thaliana [Wang 2001b]
- R611D (loss of more than 80% of phosphatidylinositol-stimulated activity, 50% of oleate-stimulated activity); Arabidopsis thaliana [Wang 2001b]
- S152A (single nucleotide polymorphism, activity comparable to wild-type); Homo sapiens [Wang 2006]
- S230F (dramatic reduction of enzyme activity); Homo sapiens [Hodgkin 2000]
- T382A (site-directed mutagenesis of isozyme PLDbeta1, leads to reduced actin and G-protein binding); Nicotiana tabacum [Pleskot 2010]
- W187D/Y191Y/T291Y/R329G/Y385R (random mutagenesis of mutant W187D/Y191Y/Y385R, the resulting mutant shows increased thermostability compared to the wild-type enzyme and transphosphatidylation with myo-inositol and phosphocholine); Streptomyces antibioticus [Damnjanovic 2012]
- W187D/Y191Y/Y385R (site-directed mutagenesis, the mutant is able to synthesize phosphatidylinositol by transphosphatidylation, thermostabilization of enzyme mutant W187D/Y191Y/Y385R, termed DYR, is attempted by rational design based on deletion of the D40 loop, generating two variants, DELTA37-45 DYR and DELTA38-46 DYR PLD. DELTA38-46 DYR shows highest thermostability as its activity half-life at 70°C proves 11.7 and 8.0 times longer than that of the DYR mutant and mutant DELTA37-45 DYR, respectively, molecular dynamics, overview); Streptomyces antibioticus [Damnjanovic 2014]
- W187D/Y191Y/Y385R (site-directed mutagenesis, the mutant synthesizes phosphatidylinositol from myo-inositol and phosphocholine by transphosphatidylation); Streptomyces antibioticus [Damnjanovic 2012]
- W187F/Y191R (mutant enzyme is able to synthesize phosphatidylinositol using dioleoyl-phosphatidylcholine and myo-inositol as a substrate, the mutant enzyme generates a mixture of structural isomers of phosphatidylinositol with the phosphatidyl groups connected at different positions of the inositol ring. In the cases of 1,2-diols, triols, and myo-inositol mutant W187F/Y191R generates the corresponding transphosphatidylated products more efficiently than wild-type. The phosphatidylcholine-hydrolyzing activity of the mutant PLD is much lower than that of the wild-type enzyme (Km higher, Vmax much lower than wild-type). Mutant enzyme is able to transphosphatidylate various cyclohexanols with a preference for bulkier compounds); Streptomyces antibioticus [Masayama 2008]
- W187N/Y191Y/Y385R (mutant generates phosphatidylinositol as a mixture of 1-phosphatidylinositol and 3-phosphatidylinositol in the ratio of 76/24); Streptomyces antibioticus [Damnjanovic 2016]
- W187N/Y191Y/Y385R/G186T (mutant generates phosphatidylinositol as a mixture of 1-phosphatidylinositol and 3-phosphatidylinositol in the ratio of 87/13 and of 97/3 at 20°C, respectively); Streptomyces antibioticus [Damnjanovic 2016]
- W187N/Y191Y/Y385R/G186T (mutant generates phosphatidylinositol as a mixture of 1-phosphatidylinositol and 3-phosphatidylinositol in the ratio of 93/7 at 37°C and of 97/3 at 20°C, respectively); Streptomyces antibioticus [Damnjanovic 2016]
- W187X/Y191X/Y385X (mutations are introduced in the pld gene at the positions corresponding to three amino acid residues that might be involved in substrate recognition, and the mutated genes are expressed in Escherichia coli. High-throughput screening of approximately 10000 colonies for phosphatidylinositol-synthesizing activity identifies 25 phosphatidylinositol-synthesizing mutant PLDs); Streptomyces antibioticus [Masayama 2008]
- W253C (almost complete loss of enzyme activity); Homo sapiens [Hodgkin 2000]
- Y385R (the mutation contributes to the selectivity for the 1(3)-PI synthesis); Streptomyces antibioticus [Masayama 2009]

Subunits:
- PLD structure, overview; Homo sapiens [Oliveira 2010]
- comparison of domain structures of isozymes; Arabidopsis thaliana [Qin 2002]
- domain structures of PLD isozymes, overview. The PLD isozymes contain N-terminal PX and PH domains and the highly conserved domains I-IV. The domains II and IV contain HKD sequence motifs that are necessary for catalytic activity. N-terminal to domain III is a well conserved basic sequence that binds PI(4,5)P2. Isozyme PLD1 is distinguished by a loop region that seems to contribute to the regulation of isozyme PLD1 activity; Homo sapiens [Brandenburg 2014]
- enzyme directly binds to the PH domain of Akt kinase and can compete with natural Akt ligand phosphatidylinositol-(3,4,5)-trisphosphate for Akt binding; Neisseria gonorrhoeae [Edwards 2006]
- epitope structure determinants from anrtibodies reacting to Chlamydophila pneumoniae PLD antigen in serum of patients infected with Chlamydophila pneumoniae, comparative 3D structural modelling, overview; Chlamydia pneumoniae [Mancini 2009]
- except for PLD2c, all PLD1 and PLD2 isozymes contain the catalytic core regions comprised of highly conserved domain I-IV. In domains II and IV, the enzymes contain two HxKxxxxD sequences designated HKD motifs, which are essential for enzymatic catalysis; Mus musculus, Homo sapiens, Rattus norvegicus [Kanaho 2009]
- overview on subunit domains; Mammalia [Exton 2000]
- the two PLDs have similar structure with amino terminal phox consensus sequence and pleckstrin homology domains, which bind to phosphatidylinositol 3,4,5-trisphosphate and PI4,5P2 respectively, followed by two catalytic domains in the second half of the protein; Homo sapiens [Donaldson 2009]
- x * 120000, PLD-1, x * 100000, PLD-2, SDS-PAGE; Rattus norvegicus [Devlin 2000]
- x * 120000, SDS-PAGE; Homo sapiens [Cadwallader 2004]
- x * 120500, calculated from cDNA; Paralichthys olivaceus [Jeon 2008]
- x * 124000, SDS-PAGE, GST-fusion protein; Arabidopsis thaliana [Wang 2001b]
- x * 124000, deduced from gene sequence; Arabidopsis thaliana [Qin 2002]
- x * 14300, isolated C2 domain, SDS-PAGE; Arabidopsis thaliana [Rahier 2016]
- x * 29000, SDS-PAGE; Streptomyces sp. [Simkhada 2009a]
- x * 32300, calculated, x * 33000, SDS-PAGE, recombinant enzyme; Loxosceles intermedia [Appel 2008]
- x * 43000, SDS-PAGE; Streptomyces tendae [Mander 2009]
- x * 46000, SDS-PAGE; Rattus norvegicus [Wang 2006]
- x * 54000, SDS-PAGE; Streptomyces sp. NA684 [Matsumoto 2015]
- x * 54000, calculated from cDNA; Streptomyces sp. [Lee 2009a]
- x * 55000, SDS-PAGE; Streptomyces sp., Streptomyces racemochromogenes [Simkhada 2007, Nakazawa 2010]
- x * 60000, SDS-PAGE; Daucus carota, Streptomyces olivochromogenes [Sharma 2001, Simkhada 2009b]
- x * 60000, calculated from sequence and SDS-PAGE; Streptomyces mobaraensis [Zhou 2018]
- x * 64000, SDS-PAGE; Shewanella sp. [Tsuruta 2007]
- x * 88000, SDS-PAGE; Vigna unguiculata [El Maarouf 2000]
- x * 90000, SDS-PAGE, x * 88100, calculated from sequence. X * 14800, isolated C2 domain, SDS-PAGE; Arabidopsis thaliana [Rahier 2016]
- x * 90000, SDS-PAGE, x * 88110, mass spectrometry; Vigna unguiculata [Ben Ali 2007]
- x * 91800, calculated; Vitis vinifera [Wan 2007]
- x * 92000, PLD2, SDS-PAGE; Arachis hypogaea [Nakazawa 2006]
- x * 92000, SDS-PAGE and calculated from sequence; Brassica juncea var. juncea [Khatoon 2015]
- x * 95600, calculated; Arabidopsis thaliana [Qin 2006]
- x * 96000, calculated; Arabidopsis thaliana [Qin 2006]
- monomer (1 * 57000, SDS-PAGE, crystallization data); Brassica oleracea [Stumpe 2007]
- monomer (crystallization data); Vigna unguiculata [Abergel 2001]
- polymer (? * 50000, ? * 22000 time-dependent dissociation into smaller subunits possible, gel filtration in the presence of reducing agents); Arachis hypogaea [Heller 1974]
- x * 57000, SDS-PAGE; Streptomyces sp. [Lim 2002]

Molecular weight:
- 100000 Da (x * 120000, PLD-1, x * 100000, PLD-2, SDS-PAGE); Rattus norvegicus [Devlin 2000]
- 105000 Da (PLD2a); Homo sapiens [di Fulvio 2005]
- 105500 Da (PLD1b2); Homo sapiens [di Fulvio 2005]
- 109700 Da (PLD1a2); Homo sapiens [di Fulvio 2005]
- 112500-116600 Da (gel filtration, SDS-PAGE); Brassica oleracea [Allgyer 1979]
- 112500-116600 Da (sedimentation); Brassica oleracea [Allgyer 1979]
- 116000 Da; Pseudomonas aeruginosa [Wilderman 2001]
- 116000 Da (PLD1b); Homo sapiens [di Fulvio 2005]
- 120000 Da (PLD1a); Homo sapiens [di Fulvio 2005]
- 120000 Da (x * 120000, PLD-1, x * 100000, PLD-2, SDS-PAGE); Rattus norvegicus [Devlin 2000]
- 120000 Da (x * 120000, SDS-PAGE); Homo sapiens [Cadwallader 2004]
- 120500 Da (x * 120500, calculated from cDNA); Paralichthys olivaceus [Jeon 2008]
- 124000 Da (x * 124000, SDS-PAGE, GST-fusion protein); Arabidopsis thaliana [Wang 2001b]
- 124000 Da (x * 124000, deduced from gene sequence); Arabidopsis thaliana [Qin 2002]
- 150000 Da (gel filtration); Vigna radiata [Herman 1980]
- 16000 Da (gel filtration, SDS-PAGE); Streptomyces hachijoensis [Okawa 1974]
- 190000 Da (gel filtration, SDS-PAGE); Sus scrofa [Okamura 1994]
- 200000 Da (gel filtration); Rattus norvegicus [Taki 1979]
- 200000 Da (time-dependent dissociation into smaller subunits possible, gel filtration, SDS-PAGE); Arachis hypogaea [Heller 1974]
- 22000 Da (sedimentation); Arachis hypogaea [Heller 1974]
- 29000 Da (SDS-PAGE); Streptomyces sp. [Simkhada 2009a]
- 32300 Da (x * 32300, calculated, x * 33000, SDS-PAGE, recombinant enzyme); Loxosceles intermedia [Appel 2008]
- 33000 Da (x * 32300, calculated, x * 33000, SDS-PAGE, recombinant enzyme); Loxosceles intermedia [Appel 2008]
- 43000 Da (x * 43000, SDS-PAGE); Streptomyces tendae [Mander 2009]
- 46000 Da (x * 46000, SDS-PAGE); Rattus norvegicus [Wang 2006]
- 46000-50000 Da (gel filtration in the presence of reducing agents, SDS-PAGE); Arachis hypogaea [Heller 1974]
- 50000 Da (? * 50000, ? * 22000 time-dependent dissociation into smaller subunits possible, gel filtration in the presence of reducing agents); Arachis hypogaea [Heller 1974]
- 50000-57000 Da (gel filtration, SDS-PAGE); Streptomyces chromofuscus [Imamura 1979]
- 50000-60000 Da (gel filtration, SDS-PAGE); Actinomadura sp. [Kokusho 1987]
- 54000 Da (gel filtration, SDS-PAGE); Streptomyces cinnamoneus [Ogino 1999]
- 54000 Da (x * 54000, calculated from cDNA); Streptomyces sp. [Lee 2009a]
- 55000 Da (x * 55000, SDS-PAGE); Streptomyces sp., Streptomyces racemochromogenes [Simkhada 2007, Nakazawa 2010]
- 56000 Da (chromatofocusing, SDS-PAGE); Streptomyces lydicus [Shimbo 1990]
- 57000 Da (1 * 57000, SDS-PAGE, crystallization data); Brassica oleracea [Stumpe 2007]
- 57000 x * 57000, SDS-PAGE; Streptomyces sp. [Lim 2002]
- 60000 Da (SDS-PAGE); Streptomyces olivochromogenes [Simkhada 2009b]
- 60000 Da (x * 60000, SDS-PAGE); Daucus carota [Sharma 2001]
- 64000 Da (chromatofocusing, SDS-PAGE); Streptomyces antibioticus [Shimbo 1993]
- 64000 Da (x * 64000, SDS-PAGE); Shewanella sp. [Tsuruta 2007]
- 78000-82000 Da (gel filtration, SDS-PAGE); Oryza sativa [Ueki 1995]
- 88000 Da (x * 88000, SDS-PAGE); Vigna unguiculata [El Maarouf 2000]
- 88110 Da (x * 90000, SDS-PAGE, x * 88110, mass spectrometry); Vigna unguiculata [Ben Ali 2007]
- 90000 Da (x * 90000, SDS-PAGE, x * 88110, mass spectrometry); Vigna unguiculata [Ben Ali 2007]
- 90000-105000 Da (gel filtration, SDS-PAGE); Brassica napus [Novotna 1999]
- 90000-92000 Da (calculated from amino acid analysis); Brassica oleracea [Abousalham 1995]
- 90000-92000 Da (gel filtration, SDS-PAGE); Brassica oleracea [Abousalham 1995]
- 90500-94200 Da (gel filtration, SDS-PAGE); Citrus sinensis [Witt 1987]
- 91800 Da (x * 91800, calculated); Vitis vinifera [Wan 2007]
- 91880 Da (calculated from sequence, PLD2); Arachis hypogaea [Nakazawa 2006]
- 92000 Da (gel filtration, SDS-PAGE); Glycine max [Abousalham 1993]
- 92000 Da (x * 92000, PLD2, SDS-PAGE); Arachis hypogaea [Nakazawa 2006]
- 95000 Da (calculation from hydrodynamic analysis); Sus scrofa [Brown 1995]
- 95600 Da (x * 95600, calculated); Arabidopsis thaliana [Qin 2006]
- 96000 Da (x * 96000, calculated); Arabidopsis thaliana [Qin 2006]

References:
[Witt 1987] Witt, W.; Yelenosky, G.; Mayer, R.T. Purification of phospholipase D from citrus callus tissue (1987), Arch. Biochem. Biophys., 259, 164-170.
[Kokusho 1987] Kokusho, Y.; Kato, S.; Machida, H.; Iwasaki, S. Purification and properties of phospholipase D from Actinomadura sp.strain no.362 (1987), Agric. Biol. Chem., 51, 2515-2524.
[Herman 1980] Herman, E.M.; Chrispeels, M.J. Characteristics and subcellular localization of phosphoplipase D and phosphatidic acid phosphatase in mung bean cotyledons (1980), Plant Physiol., 66, 1001-1007.
[Allgyer 1979] Allgyer, T.T.; Wells, M.A. Phospholipase D from savoy cabbage: purification and preliminary kinetic characterization (1979), Biochemistry, 18, 5348-5353.
[Taki 1979] Taki, T.; Kanfer, J.N. Partial purification and properties of a rat brain phospholipase (1979), J. Biol. Chem., 254, 9761-9765.
[Imamura 1979] Imamura, S.; Horiuti, Y. Purification of Streptomyces chromofuscus phospholipase D by hydrophobic affinity chromatography on palmitoyl cellulose (1979), J. Biochem., 85, 79-95.
[Okawa 1974] Okawa, Y.; Yamaguchi, T. Studies on phospholipases from Streptomyces (1974), J. Biochem., 78, 363-372.
[Heller 1974] Heller, M.; Mozes, N.; Peri, I.; Maes, E. Phospholipase D from peanut seeds. Final purification and some properties of the enzyme (1974), Biochim. Biophys. Acta, 369, 397-410.
[Abousalham 1995] Abousalham, A.; Teissere, M.; Gardies, A.M.; Verger, R.; Noat, G. Phospholipase D from soybean (Glycine max L.) suspension-cultured cells: purification, structural and enzymatic properties (1995), Plant Cell Physiol., 36, 989-996.
[Abousalham 1993] Abousalham, A.; Riviere, M.; Teissere, M.; Verger, R. Improved purification and biochemical characterization of phospholipase D from cabbage (1993), Biochim. Biophys. Acta, 1158, 1-7.
[Ueki 1995] Ueki, J.; Morioka, S.; Komari, T.; Kumashiro, T. Purification and characterization of phospholipase D (PLD) from rice (Oryza sativa L.) and cloning of cDNA for PLD from rice and maize (Zea mays L.) (1995), Plant Cell Physiol., 36, 903-914.
[Brown 1995] Brown, H.A.; Gutowski, S.; Kahn, R.A.; Sternweis, P.C. Partial purification and characterization of Arf-sensitive phospholipase D from porcine brain (1995), J. Biol. Chem., 270, 14935-14943.
[Okamura 1994] Okamura, S.; Yamashita, S. Purification and characterization of phosphatidylcholine phospholipase D from pig lung (1994), J. Biol. Chem., 269, 31207-31213.
[Ogino 1999] Ogino, C.; Negi, Y.; Matsumiya, T.; Nakaoka, K.; Kondo, A.; Kuroda, S.; Tokuyama, S.; Kikkawa, U.; Yamane, T.; Fukuda, H. Purification, characterization, and sequence determination of phospholipase D secreted by Streptoverticillium cinnamoneum (1999), J. Biochem., 125, 263-269.
[Shimbo 1993] Shimbo, K.; Iwasaki,Y.; Yamane, T.; Ina,K. Purification and properties of phospholipase D from Streptomyces antibioticus (1993), Biosci. Biotechnol. Biochem., 57, 1946-1948.
[Shimbo 1990] Shimbo, K.; Yano, H.; Miyamoto, Y. Purification and properties of phospholipase D from Streptomyces lydicus (1990), Agric. Biol. Chem., 54, 1189-1193.
[Novotna 1999] Novotna, Z.; Kas, J.; Daussant, J.; Sajdok, J.; Valentova, O. Purification and characterisation of rape seed phospholipase D (1999), Plant Physiol. Biochem., 37, 531-537.
[Abergel 2001] Abergel, C.; Abousalham, A.; Chenivesse, S.; Riviere, M.; Moustacas-Gardies, A.M.; Verger, R. Crystallization and preliminary crystallographic study of a recombinant phospholipase D from cowpea (Vigna unguiculata L. Walp) (2001), Acta Crystallogr. Sect. D, 57, 320-322.
[Exton 2000] Exton, J.H. Phospholipase D (2000), Ann. N. Y. Acad. Sci., 905, 61-68.
[Hodgkin 2000] Hodgkin, M.N.; Masson, M.R.; Powner, D.; Saqib, K.M.; Ponting, C.P.; Wakelam, M.J.O. Phospholipase D regulation and localization is dependent upon a phosphatidylinositol 4,5-bisphosphate-specific PH domain (2000), Curr. Biol., 10, 43-46.
[Lim 2002] Lim, S.K.; Choi, J.W.; Chung, M.H.; Lee, E.T.; Khang, Y.H.; Kim, S.D.; Nam, D.H. Production and characterization of extracellular phospholipase D from Streptomyces sp. YU100 (2002), J. Microbiol. Biotechnol., 12, 189-195.
[Devlin 2000] Devlin, M.A.; Das, S.; Singh, I.; Bourgoin, S.; Brindley, D.N.; Ginsberg, J. The characterization of phospholipase D in FRTL-5 thyroid cells (2000), Mol. Cell. Endocrinol., 167, 107-115.
[Wang 2001b] Wang, C.; Wang, X. A novel phospholipase D of Arabidopsis that is activated by oleic acid and associated with the plasma membrane (2001), Plant Physiol., 127, 1102-1112.
[Qin 2002] Qin, C.; Wang, X. The Arabidopsis phospholipase D family. Characterization of a calcium-independent and phosphatidylcholine-selective PLD zeta 1 with distinct regulatory domains (2002), Plant Physiol., 128, 1057-1068.
[El Maarouf 2000] El Maarouf, H.; Carriere, F.; Riviere, M.; Abousalham, A. Functional expression in insect cells, one-step purification and characterization of a recombinant phospholipase D from cowpea (Vigna unguiculata L. Walp) (2000), Protein Eng., 13, 811-817.
[Sharma 2001] Sharma, S.; Gupta, M.N. Purification of phospholipase D from Dacus carota by three-phase partitioning and its characterization (2001), Protein Expr. Purif., 21, 310-316.
[Yang 2003] Yang, H.; Roberts, M.F. Phosphohydrolase and transphosphatidylation reactions of two Streptomyces phospholipase D enzymes: Covalent versus noncovalent catalysis (2003), Protein Sci., 12, 2087-2098.
[Wilderman 2001] Wilderman, P.J.; Vasil, A.I.; Johnson, Z.; Vasil, M.L. Genetic and biochemical analyses of a eukaryotic-like phospholipase D of Pseudomonas aeruginosa suggest horizontal acquisition and a role for persistence in a chronic pulmonary infection model (2001), Mol. Microbiol., 39, 291-303.
[Cadwallader 2004] Cadwallader, K.A.; Uddin, M.; Condliffe, A.M.; Cowburn, A.S.; White, J.F.; Skepper, J.N.; Ktistakis, N.T.; Chilvers, E.R. Effect of priming on activation and localization of phospholipase D-1 in human neutrophils (2004), Eur. J. Biochem., 271, 2755-2764.
[Pappan 2004] Pappan, K.; Zheng, L.; Krishnamoorthi, R.; Wang, X. Evidence for and characterization of Ca2+ binding to the catalytic region of Arabidopsis thaliana phospholipase Dbeta (2004), J. Biol. Chem., 279, 47833-47839.
[Lee 2005] Lee, J.S.; Kim, J.H.; Jang, I.H.; Kim, H.S.; Han, J.M.; Kazlauskas, A.; Yagisawa, H.; Suh, P.G.; Ryu, S.H. Phosphatidylinositol (3,4,5)-triphosphate specifically interacts with the phox homology domain of phospholipase D1 and stimulates its activity (2005), J. Cell Sci., 118, 4405-4413.
[di Fulvio 2005] di Fulvio, M.; Gomez-Cambronero, J. Phospholipase D (PLD) gene expression in human neutrophils and HL-60 differentiation (2005), J. Leukocyte Biol., 77, 999-1007.
[Nakazawa 2006] Nakazawa, Y.; Sato, H.; Uchino, M.; Takano, K. Purification, characterization and cloning of phospholipase D from peanut seeds (2006), Protein J., 25, 212-223.
[Yamada 2006] Yamada, Y.; Banno, Y.; Yoshida, H.; Kikuchi, R.; Akao, Y.; Murate, T.; Nozawa, Y. Catalytic inactivation of human phospholipase D2 by a naturally occurring Gly901Asp mutation (2006), Arch. Med. Res., 37, 696-699.
[Simkhada 2007] Simkhada, J.R.; Cho, S.S.; Lee, H.J.; Yoo, J.C. Purification and biochemical properties of phospholipase D (PLD57) produced by Streptomyces sp. CS-57 (2007), Arch. Pharm. Res., 30, 1302-1308.
[Qin 2006] Qin, C.; Li, M.; Qin, W.; Bahn, S.C.; Wang, C.; Wang, X. Expression and characterization of Arabidopsis phospholipase Dgamma 2 (2006), Biochim. Biophys. Acta, 1761, 1450-1458.
[Appel 2008] Appel, M.H.; da Silveira, R.B.; Chaim, O.M.; Paludo, K.S.; Silva, D.T.; Chaves, D.M.; da Silva, P.H.; Mangili, O.C.; Senff-Ribeiro, A.; Gremski, W.; Nader, H.B.; Veiga, S.S. Identification, cloning and functional characterization of a novel dermonecrotic toxin (phospholipase D) from brown spider (Loxosceles intermedia) venom (2008), Biochim. Biophys. Acta, 1780, 167-178.
[Tsuruta 2007] Tsuruta, H.; Hayashi, R.; Ohkawa, H.; Ohkatsu, N.; Morimoto, M.; Nishimoto, K.; Santou, S.; Aizono, Y. Characterisitics and gene cloning of phospholipase D of the psychrophile, Shewanella sp. (2007), Biosci. Biotechnol. Biochem., 71, 2534-2542.
[Edwards 2006] Edwards, J.L.; Apicella, M.A. Neisseria gonorrhoeae PLD directly interacts with Akt kinase upon infection of primary, human, cervical epithelial cells (2006), Cell. Microbiol., 8, 1253-1271.
[Stumpe 2007] Stumpe, S.; Koenig, S.; Ulbrich-Hofmann, R. Insights into the structure of plant alpha-type phospholipase D (2007), FEBS J., 274, 2630-2640.
[Wan 2007] Wan, S.B.; Wang, W.; Wen, P.F.; Chen, J.Y.; Kong, W.F.; Pan, Q.H.; Zhan, J.C.; Tian, L.; Liu, H.T.; Huang, W.D. Cloning of phospholipase D from grape berry and its expression under heat acclimation (2007), J. Biochem. Mol. Biol., 40, 595-603.
[Wang 2006] Wang, J.; Okamoto, Y.; Morishita, J.; Tsuboi, K.; Miyatake, A.; Ueda, N. Functional analysis of the purified anandamide-generating phospholipase D as a member of the metallo-beta-lactamase family (2006), J. Biol. Chem., 281, 12325-12335.
[Fedeli 2006] Fedeli, C.; Carrea, G.; Monti, D. On the effects of site-specific mutations on activity and expression of the Streptomyces PMF phospholipase D (2006), J. Mol. Catal. B, 41, 1-7.
[Koch 2006] Koch, T.; Wu, D.F.; Yang, L.Q.; Brandenburg, L.O.; Hoellt, V. Role of phospholipase D2 in the agonist-induced and constitutive endocytosis of G-protein coupled receptors (2006), J. Neurochem., 97, 365-372.
[Lee 2006] Lee, C.S.; Kim, I.S.; Park, J.B.; Lee, M.N.; Lee, H.Y.; Suh, P.G.; Ryu, S.H. The phox homology domain of phospholipase D activates dynamin GTPase activity and accelerates EGFR endocytosis (2006), Nat. Cell Biol., 8, 477-484.
[Lerchner 2006] Lerchner, A.; Mansfeld, J.; Kuppe, K.; Ulbrich-Hofmann, R. Probing conserved amino acids in phospholipase D (Brassica oleracea var. capitata) for their importance in hydrolysis and transphosphatidylation activity (2006), Protein Eng. Des. Sel., 19, 443-452.
[Ben Ali 2007] Ben Ali, Y.; Carriere, F.; Abousalham, A. High-level constitutive expression in Pichia pastoris and one-step purification of phospholipase D from cowpea (Vigna unguiculata L. Walp) (2007), Protein Expr. Purif., 51, 162-169.
[Uesugi 2007] Uesugi, Y.; Arima, J.; Iwabuchi, M.; Hatanaka, T. C-terminal loop of Streptomyces phospholipase D has multiple functional roles (2007), Protein Sci., 16, 197-207.
[Simkhada 2009a] Simkhada, J.R.; Lee, H.J.; Jang, S.Y.; Kim, J.H.; Lee, H.C.; Sohng, J.K.; Yoo, J.C. A novel low molecular weight phospholipase D from Streptomyces sp. CS684 (2009), Biores. Technol., 100, 1388-1393.
[Simkhada 2009b] Simkhada, J.R.; Lee, H.J.; Jang, S.Y.; Cho, S.S.; Park, E.J.; Sohng, J.K.; Yoo, J.C. A novel alkalo- and thermostable phospholipase D from Streptomyces olivochromogenes (2009), Biotechnol. Lett., 31, 429-435.
[Masayama 2008] Masayama, A.; Takahashi, T.; Tsukada, K.; Nishikawa, S.; Takahashi, R.; Adachi, M.; Koga, K.; Suzuki, A.; Yamane, T.; Nakano, H.; Iwasaki, Y. Streptomyces phospholipase D mutants with altered substrate specificity capable of phosphatidylinositol synthesis (2008), ChemBioChem, 9, 974-981.
[Jeon 2008] Jeon, S.J.; Kim, M.S.; Ahn, S.J.; Seo, J.S.; Lim, S.U.; Sung, J.H.; Kim, N.Y.; Jeong, H.D.; Lee, H.H.; Chung, J.K. Cloning and characterization of phospholipase D from olive flounder (Paralichthys olivaceus) (2008), Fish Shellfish Immunol., 24, 542-550.
[Lee 2009a] Lee, J.S.; Bat-Ochir, M.; Demirev, A.V.; Nam, D.H. Molecular cloning of the phospholipase D gene from Streptomyces sp. YU100 and its expression in Escherichia coli (2009), J. Microbiol., 47, 116-122.
[Masayama 2009] Masayama, A.; Tsukada, K.; Ikeda, C.; Nakano, H.; Iwasaki, Y. Isolation of phospholipase D mutants having phosphatidylinositol-synthesizing activity with positional specificity on myo-inositol (2009), ChemBioChem, 10, 559-564.
[Liu 2008] Liu, Y.; Fanburg, B.L. Phospholipase D signaling in serotonin-induced mitogenesis of pulmonary artery smooth muscle cells (2008), Am. J. Physiol. Lung Cell Mol. Physiol., 295, L471-L478.
[Mander 2009] Mander, P.; Simkhada, J.R.; Cho, S.S.; Park, S.J.; Choi, H.S.; Lee, H.C.; Sohng, J.K.; Yoo, J.C. A novel Ca2+-dependent phospholipase D from Streptomyces tendae, possessing only hydrolytic activity (2009), Arch. Pharm. Res., 32, 1461-1467.
[Wright 2008] Wright, M.H.; Farquhar, M.J.; Aletrari, M.O.; Ladds, G.; Hodgkin, M.N. Identification of caspase 3 motifs and critical aspartate residues in human phospholipase D1beta and phospholipase D2alpha (2008), Biochem. Biophys. Res. Commun., 369, 478-484.
[Donaldson 2009] Donaldson, J.G. Phospholipase D in endocytosis and endosomal recycling pathways (2009), Biochim. Biophys. Acta, 1791, 845-849.
[Kanaho 2009] Kanaho, Y.; Funakoshi, Y.; Hasegawa, H. Phospholipase D signalling and its involvement in neurite outgrowth (2009), Biochim. Biophys. Acta, 1791, 898-904.
[Oliveira 2010] Oliveira, T.G.; Di Paolo, G. Phospholipase D in brain function and Alzheimer's disease (2010), Biochim. Biophys. Acta, 1801, 799-805.
[Park 2009] Park, M.H.; Ahn, B.H.; Hong, Y.K.; Min, D.S. Overexpression of phospholipase D enhances matrix metalloproteinase-2 expression and glioma cell invasion via protein kinase C and protein kinase A/NF-kappaB/Sp1-mediated signaling pathways (2009), Carcinogenesis, 30, 356-365.
[Morasso 2009] Morasso, C.; Bellini, T.; Monti, D.; Bassi, M.; Prosperi, D.; Riva, S. Dispersed phantom scatterer technique reveals subtle differences in substrate recognition by phospholipase D inactive mutants (2009), ChemBioChem, 10, 639-644.
[Mancini 2009] Mancini, F.; Savarino, A.; Losardo, M.; Cassone, A.; Ciervo, A. Characterization of the serological response to phospholipase D protein of Chlamydophila pneumoniae in patients with acute coronary syndromes (2009), Microbes Infect., 11, 367-373.
[Yoon 2009] Yoon, S.H.; Min, d.o..S.; Bae, Y.S. Over-expression of phospholipase D isozymes down-regulates protein kinase CKII activity via proteasome-dependent CKIIbeta degradation in NIH3T3 cells (2009), Mol. Cells, 27, 299-305.
[Pleskot 2010] Pleskot, R.; Potocky, M.; Pejchar, P.; Linek, J.; Bezvoda, R.; Martinec, J.; Valentova, O.; Novotna, Z.; Zarsky, V. Mutual regulation of plant phospholipase D and the actin cytoskeleton (2010), Plant J., 62, 494-507.
[Nakazawa 2010] Nakazawa, Y.; Sagane, Y.; Kikuchi, T.; Uchino, M.; Nagai, T.; Sato, H.; Toeda, K.; Takano, K. Purification, biochemical characterization, and cloning of phospholipase D from Streptomyces racemochromogenes strain 10-3 (2010), Protein J., 29, 598-608.
[Damnjanovic 2014] Damnjanovic, J.; Nakano, H.; Iwasaki, Y. Deletion of a dynamic surface loop improves stability and changes kinetic behavior of phosphatidylinositol-synthesizing Streptomyces phospholipase D (2014), Biotechnol. Bioeng., 111, 674-682.
[Damnjanovic 2013] Damnjanovic, J.; Iwasaki, Y. Phospholipase D as a catalyst: application in phospholipid synthesis, molecular structure and protein engineering (2013), J. Biosci. Bioeng., 116, 271-280.
[Brandenburg 2014] Brandenburg, L.O.; Pufe, T.; Koch, T. Role of phospholipase d in G-protein coupled receptor function (2014), Membranes, 4, 302-318.
[Damnjanovic 2012] Damnjanovic, J.; Takahashi, R.; Suzuki, A.; Nakano, H.; Iwasaki, Y. Improving thermostability of phosphatidylinositol-synthesizing Streptomyces phospholipase D (2012), Protein Eng. Des. Sel., 25, 415-424.
[Zhou 2018] Zhou, W.B.; Gong, J.S.; Hou, H.J.; Li, H.; Lu, Z.M.; Xu, H.Y.; Xu, Z.H.; Shi, J.S. Mining of a phospholipase D and its application in enzymatic preparation of phosphatidylserine (2018), Bioengineered, 9, 80-89 .
[Rahier 2016] Rahier, R.; Noiriel, A.; Abousalham, A. Functional characterization of the N-terminal C2 domain from Arabidopsis thaliana phospholipase Dalpha and Dbeta (2016), BioMed Res. Int., 2016, 2721719 .
[Damnjanovic 2016] Damnjanovic, J.; Kuroiwa, C.; Tanaka, H.; Ishida, K.; Nakano, H.; Iwasaki, Y. Directing positional specificity in enzymatic synthesis of bioactive 1-phosphatidylinositol by protein engineering of a phospholipase D (2016), Biotechnol. Bioeng., 113, 62-71 .
[Lajoie 2015] Lajoie, D.M.; Roberts, S.A.; Zobel-Thropp, P.A.; Delahaye, J.L.; Bandarian, V.; Binford, G.J.; Cordes, M.H. Variable Substrate preference among phospholipase D toxins from sicariid spiders (2015), J. Biol. Chem., 290, 10994-11007 .
[Matsumoto 2015] Matsumoto, Y.; Sugimori, D. Substrate recognition mechanism of Streptomyces phospholipase D and enzymatic measurement of plasmalogen (2015), J. Biosci. Bioeng., 120, 372-379 .
[Khatoon 2015] Khatoon, H.; Mansfeld, J.; Schierhorn, A.; Ulbrich-Hofmann, R. Purification, sequencing and characterization of phospholipase D from Indian mustard seeds (2015), Phytochemistry, 117, 65-75 .